EC 1.3.5.1: succinate dehydrogenase (BRENDA) (part 1 of 12)
Synonyms: AaSdhB, complex II, complex II of the respiratory chain, complex II succinate:ubiquinone oxidoreductase, DCPIP oxidoreductase, dehydrogenase, succinate, dehydrogenase/complex II, Fcc3, FL cyt, Flavocytochrome c3, FRdCAB, fumarate reductase, fumarate reductase complex, fumaric hydrogenase, Ifc3, Iron(III)-induced flavocytochrome C3, iron-sulfur subunit of succinate dehydrogenase, menaquinol:fumarate oxidoreductase, methylmenaquinol:fumarate reductase, mitochondrial complex II, mitochondrial succinate dehydrogenase, mitochondrial succinate:ubiquinone oxidoreductase, More, mQFR, MSMEG_0416, MSMEG_0417, MSMEG_0418, MSMEG_0419, MSMEG_0420, MSMEG_1669, MSMEG_1670, MSMEG_1671, MSMEG_1672, quinol-fumarate reductase, quinol:fumarate reductase, SDG, SDG-1, SDG-2, SDH, SDH1, SDH2, SDH2-1, SDH2-2, SDH4, SdhA, sdhABE, SDHB, sdhCAB, SdhCDAB, SdhD, SDISP, SQR, succinate dehydrogenase, succinate dehydrogenase (caldariellaquinone), succinate dehydrogenase (quinone), succinate dehydrogenase B, succinate dehydrogenase complex, succinate dehydrogenase flavoprotein subunit Sdh1p, succinate dehydrogenase iron-sulfur protein, succinate dehydrogenase iron-sulphur protein, succinate dehydrogenase subunit B, succinate oxidoreductase, succinate-2,6-dichlorophenolindophenol oxidoreductase, succinate-coenzyme Q reductase, succinate-quinone oxidoreductase, succinate-quinone reductase, succinate-ubiquinone oxidoreductase, succinate:caldariellaquinone oxidoreductase, succinate:menaquinone oxidoreductase, succinate:quinone oxidoreductase, succinate:quinone reductase, succinate:quinone reductases, succinate:ubiquinone oxidoreductase, succinate:ubiquinone reductase, succinic acid dehydrogenase, succinic dehydrogenase, succinodehydrogenase, succinyl dehydrogenase, Tneu_0423
MetaCyc pathways: (S)-lactate fermentation to propanoate, acetate and hydrogen; NADH to fumarate electron transfer; TCA cycle I (prokaryotic); TCA cycle II (plants and fungi); TCA cycle III (animals); TCA cycle IV (2-oxoglutarate decarboxylase); TCA cycle V (2-oxoglutarate synthase); TCA cycle VI (Helicobacter); TCA cycle VII (acetate-producers); TCA cycle VIII (Chlamydia); aerobic respiration I (cytochrome c); aerobic respiration II (cytochrome c) (yeast); aerobic respiration III (alternative oxidase pathway); anaerobic energy metabolism (invertebrates, mitochondrial); glycerol-3-phosphate to fumarate electron transfer; hydrogen to fumarate electron transfer; incomplete reductive TCA cycle; methylaspartate cycle; mixed acid fermentation; partial TCA cycle (obligate autotrophs); pyruvate fermentation to propanoate I; reductive TCA cycle I; reductive TCA cycle II; succinate to chytochrome c oxidase via cytochrome c6; succinate to cytochrome bd oxidase electron transfer; succinate to cytochrome bo oxidase electron transfer; succinate to cytochrome c oxidase via plastocyanin; succinate to plastoquinol oxidase; superpathway of glyoxylate cycle and fatty acid degradation
BRENDA pathways: citric acid cycle; methylaspartate cycle
KEGG pathways: Biosynthesis of secondary metabolites; Butanoate metabolism; Microbial metabolism in diverse environments; Pyruvate metabolism

Vinogradov, A.D.; Kotlyar, A.B.; Burov, V.I.; Belikova, Y.O. Regulation of succinate dehydrogenase and tautomerization of oxaloacetate (1989), Adv. Enzyme Regul., 28, 271-280.
Organisms: Bos taurus
Protein: succinate dehydrogenase
Natural substrates and products: succinate dehydrogenase is a component of the respiratory chain and operates as a compulsory member of the Krebs cycle in mammals; succinate + ubiquinone -> fumarate + ubiquinol
Substrates and products: D-malate + N,N,N',N'-tetramethyl 4-phenylenediamine <=> oxaloacetate + reduced N,N,N',N'-tetramethyl 4-phenylenediamine; L- or D-malate oxidation; ubiquinone-1 + L-malate -> ?
Inhibitors (-): malonate; N-ethylmaleimide; oxaloacetate
KM: 0.1 mM for succinate; 1.5 mM for D-malate; 2.2 mM for L-malate
kcat: 0.142 s-1 for L-malate; 0.283 s-1 for D-malate; 28.3 s-1 for succinate
Localisation: mitochondrion
Source tissue: heart

Takamiya, S.; Furushima, R.; Oya, H. Electron-transfer complexes of Ascaris suum muscle mitochondria. II. Succinate-coenzyme Q reductase (complex II) associated with substrate-reducible cytochrome b-558 (1986), Biochim. Biophys. Acta, 848, 99-107.
Organisms: Ascaris suum
Protein: succinate dehydrogenase
Substrates and products: succinate + ubiquinone -> fumarate + ubiquinol
Cofactors: cytochrome b (cytochrome b-558, 3.6 nmol per mg of protein, functions as electron carrier between NADH dehydrogenase and succinate dehydrogenase in the Ascaris NADH-fumarate reductase system); ubiquinone
Activators (+): cytochrome b-558
Specific activity: 1.2 µmol/min/mg
Localisation: mitochondrion
Source tissue: muscle
Subunits: tetramer (1 * 66000 + 1 * 27000 + 1 * 12000 + 1 * 11000, SDS-PAGE)
Molecular weight: 11000 Da (1 * 66000 + 1 * 27000 + 1 * 12000 + 1 * 11000, SDS-PAGE); 12000 Da (1 * 66000 + 1 * 27000 + 1 * 12000 + 1 * 11000, SDS-PAGE); 27000 Da (1 * 66000 + 1 * 27000 + 1 * 12000 + 1 * 11000, SDS-PAGE); 66000 Da (1 * 66000 + 1 * 27000 + 1 * 12000 + 1 * 11000, SDS-PAGE)
Storage: -80°C
Purification: using detergent solubilization, ammonium sulfate fractionation and gel filtration on Sephadex G-200

Kita, K.; Takamiya, S.; Furushima, R.; Ma, Y.C.; Suzuki, H.; Ozawa, T.; Oya, H. Electron-transfer complexes of Ascaris suum muscle mitochondria. III. Composition and fumarate reductase activity of complex II (1988), Biochim. Biophys. Acta, 935, 130-140.
Organisms: Ascaris suum, Bos taurus, Rattus norvegicus
Protein: succinate dehydrogenase [Ascaris suum]
Substrates and products: succinate + ubiquinone -> fumarate + ubiquinol [Bos taurus, Ascaris suum]
Cofactors: cytochrome b [Bos taurus]; cytochrome b (cytochrome b-558, composed of two hydrophobic polypeptides with molecular masses of 17.2 and 12.5 kDa, which correspond to the two small subunits of complex II) [Ascaris suum]
Activators (+): cytochrome b-558 [Ascaris suum]
Specific activity: 0.0547 µmol/min/mg (egg mitochondria) [Ascaris suum]; 0.135 µmol/min/mg (heart mitochondria) [Bos taurus]; 0.136 µmol/min/mg (muscle mitochondria) [Ascaris suum]; 0.154 µmol/min/mg (liver mitochondria) [Rattus norvegicus]; 2.04 µmol/min/mg (isolated complex II) [Ascaris suum]
Localisation: mitochondrion [Rattus norvegicus]; mitochondrion (inner membrane) [Bos taurus, Ascaris suum]
Source tissue: heart [Bos taurus]; liver [Rattus norvegicus]; muscle [Ascaris suum]
Subunits: tetramer [Bos taurus, Ascaris suum]
pH range: 6.5 (decrease of activity below) [Ascaris suum]; 8.5 (80% of maximal activity) [Ascaris suum]
pH stability: 8.5 (fumarate reductase activity decreases to 80%) [Ascaris suum]

Hatefi, Y. The enzymes and the enzyme complexes of the mitochondrial oxidative phosphorylation system (1976), The Enzymes of Biological Membranes (Martonosi, A. V. , ed. ) Plenum, New York, 4, 3-41.
Organisms: Bos taurus
Protein: succinate dehydrogenase
Natural substrates and products: succinate + ubiquinone -> fumarate + ubiquinol (complex II of the mitochondrial oxidative phosphorylating system)
Substrates and products: succinate + ubiquinone -> fumarate + ubiquinol
Cofactors: ATP (activation); cytochrome b (4.5-5 nmol cytochrome b per mg protein); cytochrome b (cytochrome b-557.5); FAD (covalently bound to flavoprotein subunit); FAD (1 mol of covalently bound flavin per 100,000 g of protein); fumarate (activation); IDP (activation); preparations of complex II contain 0.2 mg lipid per mg protein and 7-8 mol of acid-labile sulfide per 100,000 g of protein; ubiquinone
Metals and ions: Fe (7-8 g-atoms of nonheme iron per 100000 g of protein)
Activators (+): 2,4-dinitrophenol (activation); ATP (activation); Chaotropic anions (activation); FMNH2 (activation); fumarate (activation); IDP (activation); ITP (activation); malonate (activation); phosphate (activation); Phospholipids (activation); reduced ubiquinone-10 (activation); succinate (activation); succinyl coenzyme A (activation)
Inhibitors (-): 2-Thenoyltrifluoroacetone; ferricyanide (at concentrations above 3 mM); fumarate; Maleate; malonate; Methylsuccinate; oxaloacetate (competitive inhibitor); thiol reagents
Ki: 0.0015 mM for oxaloacetate
KM: 0.3 mM for succinate
Post-translational modification: lipoprotein
Molecular weight: 100000 Da (succinate dehydrogenase)
Purification: by selective resolution of complex II with chaotropic salts
Renaturation: reconstitution from partially purified succinate dehydrogenase, cytochrome b and phospholipids, reconstitution by the reversal of chaotrope-induced resolution of complex II

Cole, S.T.; Condon, C.; Lemire, B.D.; Weiner, J.H. Molecular biology, biochemistry and bioenergetics of fumarate reductase, a complex membrane-bound iron-sulfur flavoenzyme of Escherichia coli (1985), Biochim. Biophys. Acta, 811, 381-403.
Organisms: Escherichia coli
Substrates and products: model of fumarate reductase electron-transport chain
Cofactors: FAD
Metals and ions: Fe-S-clusters; Iron
Subunits: dimer (1 * 60000-79000 + 1 * 24000-31000, SDS-PAGE)
pH stability: 9 (20 min, 50% loss of activity)
Thermal stability: 45 °C (10 min, 50% loss of activity)
Purification: from EC 1.3.5.1

Unden, G.; Kr๖ger, A. The function of the subunits of the fumarate reductase complex of Vibrio succinogenes (1981), Eur. J. Biochem., 120, 577-584.
Organisms: Wolinella succinogenes
Protein: formerly Vibrio succinogenes, fumarate reductase
Natural substrates and products: fumarate + 2,3-dimethyl-1,4-naphthohydroquinone -> succinate + 2,3-dimethyl-1,4-naphthoquinone; the fumarate reductase complex has two different reactive sites, which are essential for its function in the phosphorylative electron transport of the bacterium
Substrates and products: fumarate + 2,3-dimethyl-1,4-naphthohydroquinone -> succinate + 2,3-dimethyl-1,4-naphthoquinone (reaction catalyzed by fumarate reductase complex, the site of the complex reacting with fumarate is situated on the 79000 Da subunit, and the site reacting with dimethylnaphthohydroquinone is cytochrome b); fumarate + 2,3-dimethyl-1,4-naphthohydroquinone <=> succinate + 2,3-dimethyl-1,4-naphthoquinone (reaction catalyzed by fumarate reductase complex, the site of the complex reacting with fumarate is situated on the 79000 Da subunit, and the site reacting with dimethylnaphthohydroquinone is cytochrome b)
Cofactors: cytochrome b (has a MW of 25000 Da, a midpoint potential of - 15 mV and is reducible by dimethylnaphthohydroquinone in the absence of the other subunits); measurement of the redox potentials of the sulfur-centers
kcat: 20 s-1 for fumarate (based on the content of the MW 79000 peptide, reduction of fumarate with dimethylnaphthohydroquinone)
Subunits: tetramer (1 * 79000, FAD-binding subunit, 1 * 31000, Fe-S cluster containing subunit, 2 * 25000, cytochrome b containing subunits, SDS-PAGE)
Molecular weight: 25000 Da (1 * 79000, FAD-binding subunit, 1 * 31000, Fe-S cluster containing subunit, 2 * 25000, cytochrome b containing subunits, SDS-PAGE); 31000 Da (1 * 79000, FAD-binding subunit, 1 * 31000, Fe-S cluster containing subunit, 2 * 25000, cytochrome b containing subunits, SDS-PAGE); 79000 Da (1 * 79000, FAD-binding subunit, 1 * 31000, Fe-S cluster containing subunit, 2 * 25000, cytochrome b containing subunits, SDS-PAGE)
Renaturation: the cleavage of the complex causes the complete loss of activity of fumarate reduction by dimethylnaphthohydroquinone, the activity can be restored by coprecipitation of the three subunits of MW: 79000 Da, 31000 Da and 25000 Da

Hederstedt, L. Molecular properties, genetics, and biosynthesis of Bacillus subtilis succinate dehydrogenase complex (1986), Methods Enzymol., 126, 399-414.
Organisms: Bacillus subtilis
Protein: succinate dehydrogenase
Substrates and products: succinate + ubiquinone -> fumarate + ubiquinol
Cofactors: cytochrome b (cytochrome b-558, is the smallest protein of the complex with MW: 19000, it is a transmembrane protein and anchors succinate dehydrogenase to the cytoplasmic side of the membrane); FAD (covalently bound to flavoprotein subunit); the enzyme contains iron-sulfur centers
Metals and ions: Fe
Activators (+): cytochrome b-558

Dadak, V.; Mala, G.; Kucera, I. Kinetic characterization of succinate dehydrogenase (succinate: ubiquinone oxidoreductase) from Paracoccus denitrificans (1988), Biologia (Bratisl. ), 43, 1077-1085.
Organisms: Paracoccus denitrificans
Substrates and products: succinate + ubiquinone -> fumarate + ubiquinol
Activators (+): 5-n-undecyl-6-hydroxy-4,7-dioxobenzothiazole (slightly activates); antimycin A (activates); KCN (activation at 6.7 mM up to 10 mM when both alternative pathways to oxygen are inhibited); malonate (activation); Mucidin (activates); succinate (activation)
Inhibitors (-): 5-(n-Undecyl)-6-hydroxy-4,7-oxobenzothiazole (UHDBT); CN- (not inhibitory: when mixed with succinate or alone)
KM: 0.27 mM for succinate (for both membrane fragments and mitochondrial enzyme)
Specific activity: 0.01 µmol/min/mg (measured by the rate of dichloroindophenol reduction)
Localisation: membrane; mitochondrion
pH optimum: 7-7.2 (phosphate buffer); 7.3 (Tris-acetate buffer)
pH range: 6-7.5 (slow decline of activity at acidic pH, fast decline in alkaline range)
pH stability: 7.5 (enzyme activity falls abruptly)

Lauterbach, F.; K๖rtner, C.; Tripier, D.; Unden, G. Cloning and expression of the genes of two fumarate reductase subunits from Wolinella succinogenes (1987), Eur. J. Biochem., 166, 447-452.
Organisms: Wolinella succinogenes
Protein: formerly Vibrio succinogenes, fumarate reductase
Natural substrates and products: fumarate + menaquinol -> succinate + menaquinone (the enzyme catalyzes the terminal step of the phosphorylative electron transport)
Substrates and products: fumarate + menaquinol -> succinate + ?
Cofactors: FAD; the enzyme contains iron-sulfur centers
Metals and ions: Fe
Cloning: two structural genes coding for subunits of the enzyme cloned in Escherichia coli, polarity and organization of the genes

Körtner, C.; Lauterbach, F.; Tripier, D.; Unden, G.; Kröger, A. Wolinella succinogenes fumarate reductase contains a dihaem cytochrome b (1990), Mol. Microbiol., 4, 855-860.
Organisms: Wolinella succinogenes
Protein: formerly Vibrio succinogenes, fumarate reductase
Natural substrates and products: fumarate + menaquinol -> succinate + menaquinone (the enzyme catalyzes the terminal step of the phosphorylative electron transport)
Substrates and products: fumarate + menaquinol -> succinate + ?
Cofactors: cytochrome b (fumarate reductase contains a diheme cytochrome b)
Cloning: expression in Escherichia coli

Lemire, B.D.; Weiner, J.H. Fumarate reductase of Escherichia coli (1986), Methods Enzymol., 126, 377-386.
Organisms: Escherichia coli
Substrates and products: fumarate + electron donor -> succinate + oxidized donor (donor: benzyl viologen)
Metals and ions: anions
Activators (+): dithiothreitol (required for activity)
Specific activity: 509 µmol/min/mg
pH optimum: 6.6-6.8
Stability: anions required for optimal stability; dithiothreitol required for optimal stability
Storage: -70°C

Unden, G.; Hackenberg, H.; Kröger, A. Isolation and functional aspects of the fumarate reductase involved in the phosphorylative electron transport of Vibrio succinogenes (1980), Biochim. Biophys. Acta, 591, 275-288.
Organisms: Wolinella succinogenes
Protein: formerly Vibrio succinogenes, fumarate reductase
Substrates and products: fumarate + 2,3-dimethyl-1,4-naphthohydroquinone <=> succinate + 2,3-dimethyl-1,4-naphthoquinone (cytochrome b-dependent in both directions); fumarate + anthrahydroquinonesulfonate -> succinate + anthraquinonesulfonate (reaction catalyzed in the presence or absence of cytochrome b); fumarate + electron donor <=> succinate + oxidized donor (donor: anthrahydroquinonesulfonate); succinate + electron acceptor <=> fumarate + reduced acceptor (acceptor: methylene blue (oxidized)); succinate + electron acceptor <=> fumarate + reduced acceptor (acceptor: ferricyanide)
Cofactors: cytochrome b (2 mol per mol FAD); cytochrome b (2 mol per mol of FAD); FAD; FAD (one protein-bound FAD linked to the 79000 Da peptide); the enzyme contains iron-sulfur centers
Metals and ions: Fe; Iron
Inhibitors (-): fumarate
Ki: 0.35 mM for fumarate
KM: 0.12 mM for 2,3-dimethyl-1,4-naphthohydroquinone; 0.35 mM for fumarate (donor menadiol); 20 mM for succinate
Specific activity: 140 µmol/min/mg
Localisation: cell membrane; cytoplasmic membrane
Subunits: dimer (1 * 79000 + 1 * 31000, SDS-PAGE); tetramer (1 * 79000, FAD-binding subunit, 1 * 31000, Fe-S cluster containing subunit, 2 * 25000, cytochrome b containing subunits, SDS-PAGE); trimer (enzyme containing cytochrome b, 1 * 79000 + 1 * 31000 + 1 * 25000)
Molecular weight: 25000 Da (1 * 79000, FAD-binding subunit, 1 * 31000, Fe-S cluster containing subunit, 2 * 25000, cytochrome b containing subunits, SDS-PAGE); 25000 Da (enzyme containing cytochrome b, 1 * 79000 + 1 * 31000 + 1 * 25000); 31000 Da (1 * 79000, FAD-binding subunit, 1 * 31000, Fe-S cluster containing subunit, 2 * 25000, cytochrome b containing subunits, SDS-PAGE); 31000 Da (enzyme containing cytochrome b, 1 * 79000 + 1 * 31000 + 1 * 25000); 31000 Da (1 * 79000 + 1 * 31000, SDS-PAGE); 79000 Da (1 * 79000, FAD-binding subunit, 1 * 31000, Fe-S cluster containing subunit, 2 * 25000, cytochrome b containing subunits, SDS-PAGE); 79000 Da (enzyme containing cytochrome b, 1 * 79000 + 1 * 31000 + 1 * 25000); 79000 Da (1 * 79000 + 1 * 31000, SDS-PAGE); 110000-114000 Da (excluding cytochrome b, calculation from FAD-content and subunit composition); 147000 Da (calculation from Stokes radius and sedimentation coefficient); 160000-167000 Da (including cytochrome b, calculation from FAD-content and subunit composition); 200000 Da (including cytochrome b, sedimentation equilibrium centrifugation)
Purification: using solubilization with Triton X-100, chromatography on hydroxyapatite column and DEAE-Sephadex column, the enzyme elutes from the ion-exchange column in two forms, one containing and the other lacking cytochrome b

Unden, G.; Kr๖ger, A. An essential sulfhydryl group at the substrate site of the fumarate reductase of Vibrio succinogenes (1980), FEBS Lett., 117, 323-326.
Organisms: Wolinella succinogenes
Substrates and products: succinate + electron acceptor <=> fumarate + reduced acceptor (acceptor: methylene blue (oxidized))
Inhibitors (-): 4-Chloromercuriphenylsulfonate (0.003 mM/g protein 50% inhibition); 5,5'-dithiobis(2-nitrobenzoate) (inhibition is reversed by addition of dithiothreitol or dithionite); N-ethylmaleimide

Unden, G.; Albracht, S.P.J.; Kr๖ger, A. Redox potentials and kinetic properties of fumarate reductase complex from Vibrio succinogenes (1984), Biochim. Biophys. Acta, 767, 460-469.
Organisms: Wolinella succinogenes
Substrates and products: fumarate + 2,3-dimethyl-1,4-naphthohydroquinone -> succinate + 2,3-dimethyl-1,4-naphthoquinone
Cofactors: cytochrome b the enzyme contains a cytochrome b with a midpoint potential of -20 mV, referred to as the high-potential cytochrome b and a cytochrome b with a midpoint potential of -200 mV, referred to as the low-potential cytochrome b; FAD; measurement of the redox potentials of the sulfur-centers; the enzyme contains iron-sulfur centers
Metals and ions: Fe non-heme iron, types of Fe-S clusters: 2Fe-2S, bound to Ip: iron-sulfur protein subunit, smaller subunit; Fe 4Fe-4S, bound to Fp subunit or bridging between Ip and Fp subunits
Localisation: cytoplasmic membrane
Subunits: trimer enzyme containing cytochrome b, 1 * 79000 + 1 * 31000 + 1 * 25000
Molecular weight: 25000 enzyme containing cytochrome b, 1 * 79000 + 1 * 31000 + 1 * 25000; 31000 enzyme containing cytochrome b, 1 * 79000 + 1 * 31000 + 1 * 25000; 79000 enzyme containing cytochrome b, 1 * 79000 + 1 * 31000 + 1 * 25000
Organism: formerly Vibrio succinogenes, fumarate reductase
kcat (1/s): 13 succinate with 2,3-dimethyl-1,4-naphthoquinone, based on FAD content of enzyme; 133 fumarate with 2,3-dimethyl-1,4-naphthohydroquinone, based on FAD content of enzyme

Ackrell, B.A.C.; Cochran, B.; Cecchini, G. Interactions of oxaloacetate with Escherichia coli fumarate reductase (1989), Arch. Biochem. Biophys., 268, 26-34.
Organisms: Escherichia coli
Protein: fumarate reductase
Cofactors: FAD; the enzyme contains iron-sulfur centers
Inhibitors (-): malonate; N-ethylmaleimide; oxaloacetate (reactivation by reduction of enzyme with succinate; reactivation with anions)
Cloning: cell membranes transformed with plasmid which codes for all four subunits of the fumarate reductase complex

Blaut, M.; Whittaker, K.; Valdovinos, A.; Ackrell, A.C.; Gunsalus, R.P.; Cecchini, G. Fumarate reductase mutants of Escherichia coli that lack covalently bound flavin (1989), J. Biol. Chem., 264, 13599-13604.
Organisms: Escherichia coli
Cofactors: FAD role in succinate oxidation
Variants: H44C the mutation allows cell growth in glycerol/fumarate medium at a 4fold slower rate than control cells, fumarate reductase activity: the mutant oxidizes reduced benzyl viologen with 38% of the efficiency of wild-type, succinate dehydrogenase activity: the mutant membrane complex is inactive as compared to the wild-type complex; H44R the mutation does not allow cells to grow anaerobically on glycerol and fumarate, the substitution produces an inactive complex; H44S the mutation allows cell growth in glycerol/fumarate medium at a 4fold slower rate than control cells, fumarate reductase activity: the mutant oxidizes reduced benzyl viologen with 32% of the efficiency of wild-type, succinate dehydrogenase activity: the mutant membrane complex is inactive as compared to the wild-type complex; H44Y the mutation allows cell growth in glycerol/fumarate medium at a 7fold slower rate than control cells, fumarate reductase activity: the mutant oxidizes reduced benzyl viologen with 17% of the efficiency of wild-type, succinate dehydrogenase activity: the mutant membrane complex is inactive as compared to the wild-type complex
Organism: fumarate reductase

Hiraishi, A. Fumarate reduction systems in members of the family Rhodospirillaceae with different quinone types (1988), Arch. Microbiol., 150, 56-60.
Organisms: Rhodospirillum sp.
Protein: fumarate reductase
Specific activity: fumarate reductase with methyl viologen and succinate dehydrogenase activities in cell-free extracts of members of the family with different quinone types

Cole, S.T.; Guest, J.R. Molecular genetic aspects of the succinate: fumarate oxidoreductases of Escherichia coli (1982), Biochem. Soc. Trans., 10, 473-475.
Organisms: Escherichia coli
Subunits: dimer (calculation from gene sequence)
Cloning: overview succinate dehydrogenase and fumarate reductase

Johnson, M.K.; Kowal, A.T.; Morningstar, J.E.; Oliver, M.E.; Whittaker, K.; Gunsalus, R.P.; Ackrell, B.A.C.; Cecchini, G. Subunit location of the iron-sulfur clusters in fumarate reductase from Escherichia coli (1988), J. Biol. Chem., 263, 14732-14738.
Organisms: Escherichia coli
Protein: fumarate reductase
Cofactors: the enzyme contains iron-sulfur centers
Metals and ions: Fe (non-heme iron, types of Fe-S clusters: 2Fe-2S, bound to Ip: iron-sulfur protein subunit, smaller subunit); Fe (4Fe-4S, bound to Fp subunit or bridging between Ip and Fp subunits); Fe (3Fe-4S, bound to Ip subunit); Fe-S-clusters (types: 2Fe-2S-centre, bound to Ip (Ip: iron-sulfur protein subunit, smaller) subunit); Fe-S-clusters (3Fe-4S centre, bound to Ip subunit); Fe-S-clusters (4Fe-4S centre, bound to Fp (Fp: flavoprotein subunit, larger) subunit or bridging between Ip and Fp subunits); Iron

Samain, E.; Patil, D.S.; DerVartanian, D.V.; Albagnac, G.; LeGall, J. Isolation of succinate dehydrogenase from Desulfobulbus elongatus, a propionate oxidizing, sulfate reducing bacterium (1987), FEBS Lett., 216, 140-144.
Organisms: Desulfobulbus elongatus
Protein: succinate dehydrogenase
Substrates and products: fumarate + reduced 2,6-dichlorophenolindophenol <=> succinate + 2,6-dichlorophenolindophenol; succinate + 2,6-dichlorophenolindophenol <=> fumarate + reduced 2,6-dichlorophenolindophenol
Cofactors: cytochrome b (1 mol per mol of succinate dehydrogenase); FAD (1 mol flavin per mol succinate dehydrogenase)
Metals and ions: Fe (8 mol nonheme iron per mol of succinate dehydrogenase)
Inhibitors (-): 4-Chloromercuriphenyl sulfonate
KM: 0.0149 mM for fumarate; 0.023 mM for succinate
Localisation: membrane
Subunits: trimer (1 * 65000-68700, Fp-subunit, FAD-binding, 1 * 27500-28000, Ip-subunit, Fe-S cluster containing, 1 * 19000-22000, membrane binding and cytochrome b containing subunit, SDS-PAGE)
Molecular weight: 118000 Da (calculation from subunit composition); 170000 Da (sedimentation equilibrium centrifugation of preparation containing Triton X-100)
Purification: using solubilization with Triton X-100 and column chromatography on DEAE and Ultrogel ACA

Fronticelli, C.; Bucci, E.; Zachary, A.; Rosen, B.P. Conformational properties of membrane-bound fumarate reductase of Escherichia coli (1986), Arch. Biochem. Biophys., 249, 579-587.
Organisms: Escherichia coli
Protein: fumarate reductase
Localisation: membrane
Subunits: tetramer (secondary structure)

Cecchini, G.; Ackrell, B.A.C.; Deshler, J.O.; Gunsalus, R.P. Reconstitution of quinone reduction and characterization of Escherichia coli fumarate reductase activity (1986), J. Biol. Chem., 261, 1808-1814.
Organisms: Escherichia coli
Protein: fumarate reductase
Substrates and products: succinate + 2,3-dimethoxy-5-methyl-1,4-benzoquinone -> fumarate + 2,3-dimethoxy-5-methyl-1,4-benzohydroquinone; succinate + electron acceptor -> fumarate + reduced acceptor (acceptor: dichloroindophenol)
Inhibitors (-): oxaloacetate (reactivation by reduction of enzyme with succinate)
KM: 0.003 mM for 2,3-dimethoxy-5-methyl-1,4-benzoquinone (value below)
kcat: 35 s-1 for 2,3-dimethoxy-5-methyl-1,4-benzoquinone (isolated complex); 182 s-1 for 2,3-dimethoxy-5-methyl-1,4-benzoquinone (membrane preparation)
Specific activity: distribution of 2,3-dimethoxy-5-methyl-1,4-benzoquinone reductase activity in cells transformed with fumarate reductase plasmids
Localisation: membrane
Temperature optimum: 38 °C (assay at)

Cammack, R.; Patil, D.S.; Weiner, J.H. Evidence that centre 2 in Escherichia coli fumarate reductase is a [4Fe-4S]cluster (1986), Biochim. Biophys. Acta, 870, 545-551.
Organisms: Escherichia coli
Protein: fumarate reductase
Cofactors: the enzyme contains iron-sulfur centers; the iron-sulfur clusters are located in one or both of the hydrophilic subunits, centre 2 in fumarate reductase is a 4Fe-4S cluster
Metals and ions: Fe (non-heme iron, types of Fe-S clusters: 2Fe-2S, bound to Ip: iron-sulfur protein subunit, smaller subunit); Fe (3Fe-4S, bound to Ip subunit); Fe-S-clusters (types: 2Fe-2S-centre, bound to Ip (Ip: iron-sulfur protein subunit, smaller) subunit); Iron

Weiner, J.H.; Cammack, R.; Cole, S.T.; Condon, C.; Honore, N.; Lemire, B.D.; Shaw, G. A mutant of Escherichia coli fumarate reductase decoupled from electron transport (1986), Proc. Natl. Acad. Sci. USA, 83, 2056-2060.
Organisms: Escherichia coli
Protein: fumarate reductase
Substrates and products: fumarate + 2,3-dimethyl-1,4-naphthohydroquinone <=> succinate + 2,3-dimethyl-1,4-naphthoquinone (mutation of His-82 to Arg in fumarate reductase subunit C prevents oxidation of 2,3-dimethyl-1,4-naphthohydroquinone)
Cofactors: the enzyme contains iron-sulfur centers
Inhibitors (-): 2-(n-heptyl)-4-hydroxy-quinoline N-oxide
Variants: H82R (menaquinone, ubiquinone and b-type cytochrome levels are present in normal amounts, the mutation alters the electron transfer properties of the iron-sulfur and flavin redox centers of the catalytic domain, functional electron flow from 2,3-dimethyl-1,4-naphthoquinone or from the electron transport chain is impaired, the mutant can be reduced normally by single-electron donors such as benzyl viologen)
Subunits: tetramer (fumarate reductase, membrane-extrinsic domain: 1 * 69000 + 1 * 27000, membrane-intrinsic domain: 1 * 15000 + 1 * 13000 containing cytochrome b, necessary for converting succinate dehydrogenase EC 1.3.99.1 into succinate-ubiquinone oxidoreductase)
Molecular weight: 13000 Da (fumarate reductase, membrane-extrinsic domain: 1 * 69000 + 1 * 27000, membrane-intrinsic domain: 1 * 15000 + 1 * 13000 containing cytochrome b, necessary for converting succinate dehydrogenase EC 1.3.99.1 into succinate-ubiquinone oxidoreductase); 15000 Da (fumarate reductase, membrane-extrinsic domain: 1 * 69000 + 1 * 27000, membrane-intrinsic domain: 1 * 15000 + 1 * 13000 containing cytochrome b, necessary for converting succinate dehydrogenase EC 1.3.99.1 into succinate-ubiquinone oxidoreductase); 27000 Da (fumarate reductase, membrane-extrinsic domain: 1 * 69000 + 1 * 27000, membrane-intrinsic domain: 1 * 15000 + 1 * 13000 containing cytochrome b, necessary for converting succinate dehydrogenase EC 1.3.99.1 into succinate-ubiquinone oxidoreductase); 69000 Da (fumarate reductase, membrane-extrinsic domain: 1 * 69000 + 1 * 27000, membrane-intrinsic domain: 1 * 15000 + 1 * 13000 containing cytochrome b, necessary for converting succinate dehydrogenase EC 1.3.99.1 into succinate-ubiquinone oxidoreductase)
Cloning: cloning of a mutant fumarate reductase operon

Condon, C.; Cammack, R.; Patil, D.S.; Owen, P. The succinate dehydrogenase of Escherichia coli. Immunochemical resolution and biophysical characterization of a 4-subunit enzyme complex (1985), J. Biol. Chem., 260, 9427-9434.
Organisms: Escherichia coli
Protein: succinate dehydrogenase
Cofactors: cytochrome b; measurement of the redox potentials of the sulfur-centers; the enzyme contains iron-sulfur centers
Subunits: tetramer (succinate dehydrogenase, 1 * 71000 + 1 * 26000 + 1 + 17000 + 1 * 15000, immunoprecipitation followed by SDS-PAGE)
Molecular weight: 15000 Da (succinate dehydrogenase, 1 * 71000 + 1 * 26000 + 1 + 17000 + 1 * 15000, immunoprecipitation followed by SDS-PAGE); 26000 Da (succinate dehydrogenase, 1 * 71000 + 1 * 26000 + 1 + 17000 + 1 * 15000, immunoprecipitation followed by SDS-PAGE); 71000 Da (succinate dehydrogenase, 1 * 71000 + 1 * 26000 + 1 + 17000 + 1 * 15000, immunoprecipitation followed by SDS-PAGE)

Honore, N.; Cole, S.T. Cloning and molecular genetic analysis of the frd operon encoding the fumarate reductase of Proteus vulgaris (1985), FEMS Microbiol. Lett., 30, 393-397.
Organisms: Proteus vulgaris
Cloning: cloning of the fumarate reductase operon
Organism: fumarate reductase

Hederstedt, L.; Maguire, J.J.; Waring, A.J.; Ohnishi, T. Characterization by electron paramagnetic resonance and studies on subunit location and assembly of the iron-sulfur clusters of Bacillus subtilis succinate dehydrogenase (1985), J. Biol. Chem., 260, 5554-5562.
Organisms: Bacillus subtilis
Metals and ions: Fe-S-clusters electron magnetic resonance study of Fe-S-clusters

Lemire, B.D.; Robinson, J.J.; Bradley, R.D.; Scraba, D.G.; Weiner, J.H. Structure of fumarate reductase on the cytoplasmic membrane of Escherichia coli (1983), J. Bacteriol., 155, 391-397.
Organisms: Escherichia coli
Protein: fumarate reductase
Substrates and products: the complex can be degraded to form EC 1.3.99.1, which no longer reacts with ubiquinone but acts with other electron acceptors
pH stability: 8.8 (labile at alkaline pH)
Thermal stability: 45 °C (inactivation)

Crowe, B.A.; Owen, P. Molecular properties of succinate dehydrogenase isolated from Micrococcus luteus (lysodeikticus) (1983), J. Bacteriol., 153, 1493-1501.
Organisms: Micrococcus luteus
Protein: Micrococcus luteus; lysodeikticus, succinate dehydrogenase
Substrates and products: the complex can be degraded to form EC 1.3.99.1, which no longer reacts with ubiquinone but acts with other electron acceptors
Subunits: dimer (1 * 72000 (flavoprotein) + 1* 30000, and 1 * 15000 + 1 * 17000 as membrane anchor (at least one of the latter a cytochrome b-protein), precipitation of protein with specific antibody and SDS-PAGE)
Molecular weight: 15000 Da (1 * 72000 (flavoprotein) + 1* 30000, and 1 * 15000 + 1 * 17000 as membrane anchor (at least one of the latter a cytochrome b-protein), precipitation of protein with specific antibody and SDS-PAGE); 17000 Da (1 * 72000 (flavoprotein) + 1* 30000, and 1 * 15000 + 1 * 17000 as membrane anchor (at least one of the latter a cytochrome b-protein), precipitation of protein with specific antibody and SDS-PAGE); 72000 Da (1 * 72000 (flavoprotein) + 1* 30000, and 1 * 15000 + 1 * 17000 as membrane anchor (at least one of the latter a cytochrome b-protein), precipitation of protein with specific antibody and SDS-PAGE)